Reaction: UDP + Keratan sulfate II biosynthesis, precursor 10 = UDP-alpha-D-galactose + Keratan sulfate II biosynthesis, precursor 9
Not balanced or not checked.
Compounds:
- UDP (MNXM1102128; chebi:58223), C9H11N2O12P2, charge -3, SMILES O=C1C=CN([C@@H]2O[C@H](COP(=O)([O-])OP(=O)([O-])[O-])[C@@H](O)[C@H]2O)C(=O)N1
- Keratan sulfate II biosynthesis, precursor 10 (MNXM12010; biggM:ksii_core4_pre10)
- UDP-alpha-D-galactose (MNXM1104754; chebi:66914), C15H22N2O17P2, charge -2, SMILES O=C1C=CN([C@@H]2O[C@H](COP(=O)([O-])OP(=O)([O-])O[C@H]3O[C@H](CO)[C@H](O)[C@H](O)[C@H]3O)[C@@H](O)[C@H]2O)C(=O)N1
- Keratan sulfate II biosynthesis, precursor 9 (MNXM12024; biggM:ksii_core4_pre9)

The same reaction in each source database:
- BiGG: H+ + Keratan sulfate II biosynthesis, precursor 10 + UDP C9H11N2O12P2 = UDPgalactose + Keratan sulfate II biosynthesis, precursor 9

Names: Beta-N-acetylglucosaminylglycopeptide beta-1,4-galactosyltransferase, Golgi

Source identifiers: BiGG G14T21g
MetaNetX MNXR99813
